Integrative mRNA and Long Noncoding RNA Analysis Reveals the Regulatory Network of Floral Bud Induction in Longan (Dimocarpus longan Lour.)
Integrative mRNA and Long Noncoding RNA Analysis Reveals the Regulatory Network of Floral Bud Induction in Longan (Dimocarpus longan Lour.). Fan Liang, et al. Front Plant Sci. 2022;13:923183. PMC9237614, F6

DEmRNAs and DElncRNAs in photoperiod and circadian clock pathways. (A) Transcriptional trends of DEmRNAs in photoperiod and circadian clock pathway and visualized as heatmaps. (B) DEmRNAs targeted by hub-DElncRNAs. Expression profiles of hub-DElncRNAs and their target genes related to photoperiod and circadian clock based on the transcriptome data. Transcriptional change levels were normalized by log2transformed (FPKM + 1).

Text mining of the figure suggests these Homo sapiens genes: COP1, ELF3
